translocation protein in type III secretion (pscO, PA1696)

Organism: Pseudomonas aeruginosa PAO1
Location: Unknown
General function: protein secretion by the type III secretion system, protein secretion by the type III secretion system